Primary metabolic pathway for the formation of functional groups present in limonoids
Tracing the biosynthetic origin of limonoids and their functional groups through stable isotope labeling and inhibition in neem tree (Azadirachta indica) cell suspension. Thiagarayaselvam Aarthy, et al. BMC Plant Biol. 2018;18:230. PMC6186041, F8

Tracing the flow of 13C carbon from [1-13C] /[1,6-13C] Glc through primary metabolic pathway for the formation of functional groups present in limonoids. (a) tiglate group present in azadirachtin and salannin is traced through isoleucine biosynthetic pathways. (b) isovalerate group present in salannolacetate is traced through leucine biosynthetic pathway
